L-Fucono-1,5-lactone (cpd18011) in ModelSEED biochemistry

formula C6H10O5, charge 0; SMILES C[C@@H]1OC(=O)[C@@H](O)[C@H](O)[C@@H]1O; InChIKey ZVAHHEYPLKVJSO-RSJOWCBRSA-N

KEGG C18028; MetaCyc CPD-24866

Formed in:
- NAD + L-Fucose <=> NADH + H+ + L-Fucono-1,5-lactone (rxn14044, EC 1.1.1.122)
- NADP + beta-L-fucopyranose <=> NADPH + H+ + L-Fucono-1,5-lactone (rxn59262)
Consumed in:
- H2O + L-Fucono-1,5-lactone <=> H+ + L-Fuconate (rxn40431)
- H2O + L-Fucono-1,5-lactone <=> H+ + L-Fuconate (rxn59127)
- L-Fucono-1,5-lactone <=> L-fucono-1,4-lactone (rxn60164)